RHPN1-AS1 (Homo sapiens): relations recorded in Comparative Toxicogenomics Database
This database curates links between chemicals and genes. Its gene-to-gene pairs are inferred by rule, often only because both genes are linked to the same chemical, so the cited papers may not show a direct effect.

RHPN1-AS1 changes the state of MTOR.
RHPN1-AS1 controls expression of BECN1; CASP3; EGFR.
RHPN1-AS1 is affected by N-methyl-4-phenylpyridinium [PMID 24810058]; bisphenol A [PMID 36232920]; copper(II) sulfate [PMID 19549813]; omipalisib [PMID 36125241]; sunitinib [PMID 31533062]; temozolomide [PMID 31758290]; valproic acid [PMID 29154799].